Organism: Arabidopsis thaliana
Source: AraCyc 15.0

Reactions in order:
1. L-lysine + 2-oxoglutarate + NADPH + H+ => H2O + NADP+ + L-saccharopine (EC 1.5.1.8)
   enzyme: lysine-ketoglutarate reductase, encoded by AT4G33150.1; evidence: experimental, PMID 10998364
2. H2O + NAD+ + L-saccharopine => L-glutamate + (S)-2-amino-6-oxohexanoate + NADH + H+ (EC 1.5.1.9)
   enzyme: saccharopine dehydrogenase, encoded by AT4G33150.1; evidence: experimental, PMID 11080311, 12393892
3. H2O + (S)-2-amino-6-oxohexanoate + NAD+ => 2 H+ + L-2-aminoadipate + NADH (EC 1.2.1.31)
   no enzyme is linked to this step in the database
4. 2-oxoglutarate + L-2-aminoadipate => L-glutamate + 2-oxoadipate (EC 2.6.1.39)
   no enzyme is linked to this step in the database
5. 2-oxoadipate + NAD+ + coenzyme A => CO2 + NADH + glutaryl-CoA (EC 1.2.1)
   no enzyme is linked to this step in the database
6. glutaryl-CoA + phosphate + ADP => coenzyme A + glutarate + ATP (EC 6.2.1)
   no enzyme is linked to this step in the database
7. glutarate + an oxidized electron acceptor => (E)-glutaconate + a reduced electron acceptor (EC 1.3)
   no enzyme is linked to this step in the database
8. (E)-glutaconate + H2O => (R)-2-hydroxyglutarate (EC 4.2.1)
   no enzyme is linked to this step in the database
9. (R)-2-hydroxyglutarate + an oxidized electron acceptor => 2-oxoglutarate + a reduced electron acceptor (EC 1.1.99.39; location: mitochondrial matrix)
   enzyme: D-2-hydroxyglutarate dehydrogenase, encoded by AT4G36400.1; Km (R)-2-hydroxyglutarate 580 µM; located in mitochondrion; evidence: computational, experimental, PMID 19586914, 21296880. Note: The Arabidopsis mitochondrial D-2-hydroxyglutarate dehydrogenase is stereospecific. It is a homodimer, contains one FAD per monomer. An electron acceptor is needed for the enzyme activity. The purified enzyme had no activity with NAD(P) or cytochrome c.

Genes (2): AT4G33150, D2HGDH

The pathway described above is: lysine degradation III

Identifier: PWYQT-1
Pathway class: L-lysine Degradation
Evidence: experimental
References: PMID 20501910, 23718121, 19586914, 24561575, 21296880

Summary:
This pathway shares beginning steps with lysine degradation II up to the molecule glutaryl-CoA. In lysine degradation II crotonyl-CoA is subsequently generated from (E)-glutaconyl-CoA by enzyme EC 4.1.1.70. However, no such enzyme is known from plants. Recent studies in Arabidopsis instead showed that degradation of lysine leads to the generation of D-2-hydroxyglutarate [PMID 23718121, 20501910, 24561575], which was subsequently converted to 2-oxoglutarate (shown in this pathway) by a known enzyme D-2-hydroxyglutarate dehydrogenase [PMID 19586914, 21296880]. The pathway starts in the cytosol and requires an unknown mitochondrial membrane transporter. 

The Arabidopsis mitochondrial D-2-hydroxyglutarate dehydrogenase is stereospecific. It is a homodimer, contains one FAD per monomer [PMID 19586914]. An electron acceptor is needed for the enzyme activity. The purified enzyme had no activity with NAD(P) or cytochrome c [PMID 19586914]. The in-vivo electron acceptor is the ETF-ETFQO complex located at the mitochondrial inner membrane which then pass the electron onto the respiratory chain. The product 2-oxoglutarate enters the TCA cycle.
